Target: ARL11
Organism: Homo sapiens
Identifier: Q969Q4
Protein name: ADP-ribosylation factor-like protein 11

Regulation collected from pathway and interaction resources:
Binding partners, no direction known: TRIP13 [HPRD, IntAct, SPIKE; PMID 16189514, 19060904, 31515488]

Intercellular roles and location: intracellular